Regulon: NsrR regulon
Organism: Novosphingobium aromaticivorans DSM 12444
Source: RegPrecise 3
Regulator type: Transcription factor
Regulation mode: repressor
Size: 2 genes in 2 operons
Method: comparative genomics reconstruction; positions are relative to the first gene's start codon
Biological process: Nitrosative stress response
Effector: Nitric oxide
Regulator family: Rrf2
Regulator locus tag: Saro_0149
Regulog: NsrR - Sphingomonadales

Regulated operons:
- nsrR. Site: CTGGTATTTAATCTACTTG at 3 (score 5.7). Genes: nsrR (Saro_0149): Nitrite-sensitive transcriptional repressor NsrR.
- hmp. Site: CAAGTAGATTAAATACCAG at -48 (score 5.7). Genes: hmp (Saro_0148): Flavohemoprotein, nitric oxide dioxygenase.
